MNXR181030: UTP-monosaccharide-1-phosphate uridylyltransferase

Reaction: UDP-N-acetyl-alpha-D-mannosamine + diphosphate = UTP + H(+) + N-acetyl-D-mannosamine 1-phosphate
Mass and charge balanced.
Compounds:
- UDP-N-acetyl-alpha-D-mannosamine (MNXM1101258; chebi:68623), C17H25N3O17P2, charge -2, SMILES CC(=O)N[C@@H]1[C@@H](OP(=O)([O-])OP(=O)([O-])OC[C@H]2O[C@@H](N3C=CC(=O)NC3=O)[C@H](O)[C@@H]2O)O[C@H](CO)[C@@H](O)[C@@H]1O
- diphosphate (MNXM11; chebi:33019), HO7P2, charge -3, SMILES [H]OP(=O)([O-])OP(=O)([O-])[O-]
- UTP (MNXM1101474; chebi:46398), C9H11N2O15P3, charge -4, SMILES O=C1C=CN([C@@H]2O[C@H](COP(=O)([O-])OP(=O)([O-])OP(=O)([O-])[O-])[C@@H](O)[C@H]2O)C(=O)N1
- H(+) (MNXM1; mnx:PROTON), H, charge 1, SMILES [H+]
- N-acetyl-D-mannosamine 1-phosphate (MNXM729920; metacycM:N-ACETYLD-D-MANNOSAMINE-1P), C8H14NO9P, charge -2, SMILES CC(=O)N[C@@H]1C(OP(=O)([O-])[O-])O[C@H](CO)[C@@H](O)[C@@H]1O
EC numbers: 2.7.7.64 (UTP-monosaccharide-1-phosphate uridylyltransferase)

The same reaction in each source database:
- ModelSEED rxn35670 (UTP-monosaccharide-1-phosphate uridylyltransferase; 2.7.7.64-RXN.c.metaexp.N-ACETYLD-D-MANNOSAMINE-1P_UDP-MANNAC; PsUSP; UDP-sugar pyrophosphorylase): UTP + N-Acetyl-D-glucosamine1-phosphate = PPi + UDP-N-acetyl-D-mannosamine
